CEP43
Organism: Homo sapiens
Identifier: O95684
Protein name: Centrosomal protein 43

Regulation collected from pathway and interaction resources:
- CDK1 (Cyclin-dependent kinase 1) acts on CEP43 [NetworKIN, Wang; PMID 17570479]
- Signalling regulators without a cited paper, each activates CEP43: AKT1, MAPK1, RPS6KB1 [Wang]; BMPR1B [PhosphoNetworks, Wang]
- Signalling regulators without a cited paper, each inhibits CEP43: BAMBI, IGSF1 [KEGG]
- FOXP3 (Forkhead box protein P3) regulates transcription of CEP43 [HTRIdb; PMID 20554955]
- Transcription factors without a cited paper, each represses transcription of CEP43: YY1 [HOCOMOCO, JASPAR, ORegAnno, DoRothEA confidence A]
- Binding partners, no direction known: CDK5RAP2 [HINT, Wang; PMID 26496610, 35709258]; CEP19 [HINT, HuRI, IntAct; PMID 26638075, 33961781, 25416956, 32296183]; CEP290 [HINT, Wang; PMID 26496610, 26638075]; CEP78 [HINT, Wang; PMID 26496610, 35271311]; PPP2R1A [HINT, Wang; PMID 26496610, 28330616, 33961781]; PPP2R1B [HINT, HPRD; PMID 17540176, 33961781]; VASP [HINT, IntAct; PMID 33961781, 25416956]

Intercellular roles and location: intracellular